Pathway: glycine biosynthesis
Organism: Alkaliphilus oremlandii (strain OhILAs) (Clostridium oremlandii (strain OhILAs))

Class: Amino-acid biosynthesis

Sub-pathway: glycine from L-serine
Step 1 of 1: Serine hydroxymethyltransferase, gene glyA (Clos_1700), UniProt A8MGL7, EC 2.1.2.1
  (6R)-5,10-methylene-5,6,7,8-tetrahydrofolate + glycine + H2O = (6S)-5,6,7,8-tetrahydrofolate + L-serine [RHEA:15481]
  Cofactors: pyridoxal 5'-phosphate
  Location: Cytoplasm
  Evidence for the pathway: by sequence model
